Schematic mechanisms of hypoxia-induced collagen deposition
Fetal hypoxia and programming of matrix metalloproteinases. Wenni Tong, et al. Drug Discov Today. ;17(3-4):124-134. PMC3248990, F1

Schematic mechanisms of hypoxia-induced collagen deposition. Hypoxia stimulates the production of collagens via oxidative stress or transforming growth factor beta (TGF-β) signaling pathway (in blue). Oxidative stress can also activate TGF-β, which might induce the expression of pro-fibrogenic genes, including those encoding collagens. Matrix metalloproteinases (MMPs) and the endogenous tissue inhibitors of metalloproteinases (TIMPs) can be regulated at transcriptional levels through epigenetic mechanisms (i.e. DNA methylation and histone modification) in response to hypoxia. In addition, hypoxia activates several transcriptional factors (e.g. nuclear factor-kappaB [NF-κB] , AP-1 [activating protein 1], STAT [signal transducers and activators of transcription-1] and TGF-β) that subsequently bind to some of the key transcriptional binding sites, regulating MMP gene expression (in orange). The MMPs digest collagens and reduce collagen deposition; as an autoregulation, collagens bind to their discoidin domain receptor (DDR) to upregulate MMPs levels. In addition to the inhibitory effect on MMPs, TIMPs also have a key role in cell proliferation and cell death.

Automatic matches of the figure's words to Homo sapiens gene names (unchecked): TGFB1, STAT4, FOSL2, FOS, STAT3, JUN, TGFB3, TGFB2, FOSL1, RELA, STAT5A, FOSB, JUNB, STAT1, REL, STAT5B, DDR2, STAT2, STAT6, NFKB1, JUND, NFKB2, RELB, DDR1
